Pathway figure: Biomimetic Self-Assembled Chiral Inorganic Nanomaterials: A New Strategy for Solving Medical Problems
Paper: Biomimetic Self-Assembled Chiral Inorganic Nanomaterials: A New Strategy for Solving Medical Problems. Rong Wei, et al. Biomimetics (Basel). 2022 Dec;7(4):165. PMC9624310, F3

Caption: (a) Schematic presentation of the regulation of NG108-15 cell adhesion by the stereospecific interaction between fibronectin and the chiral NP film (reproduced with copyright permission from [], Springer Nature). (b) The structure and surface chirality at the nanoscale can influence cytotoxicity and genotoxicity (reproduced with copyright permission from [], Elsevier Ltd.). (c) Synthesis of chiral FA-Cys-CdTe/CdS QDs and illustration of their effect in synergistic cancer therapy by the caspase-dependent apoptosis pathway (reproduced with copyright permission from [], American Chemical Society).
